quercetin 3,7,3',4'-tetrasulfate
Homo sapiens, Comparative Toxicogenomics Database, MeSH C503991

Quercetin 3,7,3',4'-tetrasulfate results in increased activity of protein:
- SERPIND1 (PMID 11958811)

Interactions in context:
- quercetin 3,7,3',4'-tetrasulfate inhibits the reaction [SERPIND1 protein results in increased degradation of F2 protein] (PMID 11958811)
- quercetin 3,7,3',4'-tetrasulfate inhibits the reaction [15-Hydroxy-11 alpha,9 alpha-(epoxymethano)prosta-5,13-dienoic Acid binds to and results in increased activity of TBXA2R protein] (PMID 15792681)
